Participants:
- N-(1-deoxy-beta-D-fructopyranos-1-yl)-L-phenylalanine [N-(1-deoxy-β-D-fructopyranos-1-yl)-L-phenylalanine betaine]: CHEBI:228153; formula C15H21NO7, charge 0; SMILES O=C([O-])[C@H](Cc1ccccc1)[NH2+]C[C@@]1(O)OC[C@@H](O)[C@@H](O)[C@@H]1O
- O2 [dioxygen]: CHEBI:15379; formula O2, charge 0; SMILES O=O
- (2S)-3-phenyl-2-[(E)-{[(2R,3S,4R,5R)-2,3,4,5-tetrahydroxyoxan-2-yl]methylidene}amino]propanoate: CHEBI:228154; formula C15H18NO7, charge -1; SMILES O=C([O-])[C@H](Cc1ccccc1)/N=C/[C@@]1(O)OC[C@@H](O)[C@@H](O)[C@@H]1O
- H2O2 [hydrogen peroxide]: CHEBI:16240; formula H2O2, charge 0; SMILES OO
- H(+) [hydron]: CHEBI:15378; formula H, charge 1; SMILES [H+]
Reaction SMILES (left to right): O=C([O-])[C@H](CC1=CC=CC=C1)[NH2+]C[C@@]1(O)OC[C@@H](O)[C@@H](O)[C@@H]1O.O=O>>O=C([O-])[C@H](CC1=CC=CC=C1)/N=C/[C@@]1(O)OC[C@@H](O)[C@@H](O)[C@@H]1O.[H]OO[H].[H+]
Status: approved, chemically balanced.

Literature: PMID:14568004, PMID:12506967

These participants make up RHEA:77859: N-(1-deoxy-beta-D-fructopyranos-1-yl)-L-phenylalanine + O2 = (2S)-3-phenyl-2-[(E)-{[(2R,3S,4R,5R)-2,3,4,5-tetrahydroxyoxan-2-yl]methylidene}amino]propanoate + H2O2 + H(+)
Comment: RHEA:77859 part of RHEA:77855 Published in: Horiuchi, T., Kurokawa, T. and Saito, N. Purification and properties of fructosyl-amino acid oxidase from Corynebacterium sp. 2-4-1. Agr Biol Chem Tokyo 53 (1989) 103–110. DOI: 10.1080/00021369.1989.10869245
Specific form of: an N-(1-deoxy-beta-D-fructopyranos-1-yl)amine + O2 = an (E)-{[(2R,3S,4R,5R)-2,3,4,5-tetrahydroxyoxan-2-yl]methylidene}amine + H2O2 + H(+) (RHEA:77791)
